(5-(3-(4-(2-bromo-5-fluorophenoxy)piperidin-1-yl)isoxazol-5-yl)-2H-tetrazol-2-yl)acetic acid
Homo sapiens, Comparative Toxicogenomics Database, MeSH C561635

Interactions in context:
- SLCO1B1 protein results in increased uptake of (5-(3-(4-(2-bromo-5-fluorophenoxy)piperidin-1-yl)isoxazol-5-yl)-2H-tetrazol-2-yl)acetic acid (PMID 21661758)
- Sulfobromophthalein inhibits the reaction [SLCO1B1 protein results in increased uptake of (5-(3-(4-(2-bromo-5-fluorophenoxy)piperidin-1-yl)isoxazol-5-yl)-2H-tetrazol-2-yl)acetic acid] (PMID 21661758)
- SLCO1B3 protein results in increased uptake of (5-(3-(4-(2-bromo-5-fluorophenoxy)piperidin-1-yl)isoxazol-5-yl)-2H-tetrazol-2-yl)acetic acid (PMID 21661758)
- Sulfobromophthalein inhibits the reaction [SLCO1B3 protein results in increased uptake of (5-(3-(4-(2-bromo-5-fluorophenoxy)piperidin-1-yl)isoxazol-5-yl)-2H-tetrazol-2-yl)acetic acid] (PMID 21661758)
